Primary metabolic pathway of L
Transcriptome signatures of class I and III stress response deregulation in Lactobacillus plantarum reveal pleiotropic adaptation. Hermien Van Bokhorst-van de Veen, et al. Microb Cell Fact. 2013;12:112-112. PMC3842655, F4

Primary metabolic pathway of L. plantarum NZ3410 (ΔctsR) compared to L. plantarum WCFS1 grown at 40°C. Green lines or triangles indicate downregulation, whereas red lines or triangles indicate upregulation, open rectangles indicate no change, and plus symbols indicate that expression of more than 3 genes is acquired for enzyme production. Abbreviations are addressed in the Additional file : Table S2, according to Teusink et al. [].
